Drug group: Asciminib
KEGG drug group DG03004

Class
Antineoplastic
DG01918  Tyrosine kinase inhibitor
DG03161  BCR-ABL inhibitor
Metabolizing enzyme substrate
DG01633  CYP3A/CYP3A4 substrate
DG02913  CYP3A4 substrate
DG02924  UGT substrate
DG03190  UGT2B7 substrate
DG03181  UGT2B17 substrate

Members
D11403  Asciminib (USAN/INN)
D11404  Asciminib hydrochloride (JAN/USAN)  <JP/US>

Comment
ATC code: L01EA06
